Pathway figure: COX-2 regulates SSTR-2 expression
Paper: Cyclooxygenase-2 up-regulates hepatic somatostatin receptor 2 expression. Yao-Yao Lu, et al. Sci Rep. 2018;8:11033. PMC6056476, F8
Text mining of the figure suggests these Homo sapiens genes: ATF2, MAPK14, CREB1, CREB3, PRKCI, CREM, PRKCG, PRKCH, MAPK12, PRKCQ, PRKCZ, MAPK13, CREB3L4, CREB3L1, CREB5, PRKD3, CREB3L3, SSTR2, ATF1, CREB3L2, PRKCE, PRKCA, MAPK11, PRKCD, PRKCB

Caption: Schematic of mechanism by which COX-2 regulates SSTR-2 expression. COX-2 up-regulate SSTR-2 expression in the cirrhotic liver. The presumable mechanism is that CREB may participate in this regulatory process via the PKC signaling pathway, while DNA methylation and the p38 signaling pathway are not likely involved in this process.
